A KEGG ortholog group

[Reactions catalysed]
UDP-N-acetyl-D-glucosamine + G00021 <=> UDP + G00022 (R05992)

[Pathways]
N-Glycan biosynthesis (map00510)
Various types of N-glycan biosynthesis (map00513)
Metabolic pathways (map01100)

[Modules]
N-glycan biosynthesis, complex type (M00075)

[Functional classification]
KEGG Orthology (KO) > Brite Hierarchies > Protein families: metabolism > Glycosyltransferases
Enzymes > 2. Transferases > 2.4  Glycosyltransferases > 2.4.1  Hexosyltransferases > 2.4.1.145  alpha-1,3-mannosyl-glycoprotein 4-beta-N-acetylglucosaminyltransferase
Enzymes > 2. Transferases > 2.4  Glycosyltransferases > 2.4.1  Hexosyltransferases > 2.4.1.201  alpha-1,6-mannosyl-glycoprotein 4-beta-N-acetylglucosaminyltransferase
Glycosyltransferases > Glycan extension > N-Glycan
Glycosyltransferase reactions [br08203.html] > N-Acetylglucosaminyltransferase reactions

Name of this ortholog: alpha-1,3-mannosylglycoprotein beta-1,4-N-acetylglucosaminyltransferase C
KEGG ortholog K13748
Symbol: MGAT4C
EC: 2.4.1.201, 2.4.1.145

[Genes in model organisms]
Homo sapiens (human): MGAT4C
Mus musculus (house mouse): Mgat4c
Rattus norvegicus (rat): Mgat4c
Danio rerio (zebrafish): mgat4c, zgc:101663

[Cross-references]
GO: 0047253 0008454
CAZy: GT54

[References]
Taguchi T et al. Purification and characterization of UDP-GlcNAc: GlcNAcbeta 1-6(GlcNAcbeta 1-2)Manalpha 1-R [GlcNAc to Man]-beta 1, 4-N-acetylglucosaminyltransferase VI from hen oviduct. J Biol Chem 275:32598-602 (2000) doi:10.1074/jbc.M004673200
Sakamoto Y et al. Molecular cloning and expression of cDNA encoding chicken UDP-N-acetyl-D-glucosamine (GlcNAc): GlcNAcbeta 1-6(GlcNAcbeta 1-2)- manalpha 1-R[GlcNAc to man]beta 1,4N-acetylglucosaminyltransferase VI. J Biol Chem 275:36029-34 (2000) doi:10.1074/jbc.M005860200
